Reaction: NADH (MNXM10) + Quinonoid 6,7-dimethyl dihydropteridine (MNXM165098) = 6,7-Dimethyl-tetrahydropteridine (MNXM163696) + NAD(+) (MNXM8)
Not balanced or not checked.

The same reaction in each source database:
- SABIO-RK: NADH + H+ + Quinonoid 6,7-dimethyl dihydropteridine = NAD+ + 6,7-Dimethyl-tetrahydropteridine

Names: 6,7-dihydropteridine reductase
EC numbers: 1.5.1.34 (6,7-dihydropteridine reductase)
Source identifiers: SABIO-RK 10507
MetaNetX MNXR129782
